Pathway figure: Insect gut immunity protects against infections and maintains gut microbiota homeostasis
Paper: The Tripartite Interaction of Host Immunity–Bacillus thuringiensis Infection–Gut Microbiota. Shuzhong Li, et al. Toxins (Basel). 2020 Aug;12(8):514. PMC7472377, F2

Caption: Insect gut immunity protects against infections and maintains gut microbiota homeostasis. DAP-type peptidoglycan (PGN) from intestinal bacteria is sensed by PGRP-LC, which triggers the IMD-dependent MEKK1-MKK3-p38 DUOX-expression pathway. Uracil also activates MEKK1-MKK3-p38 in a PLCβ-dependent manner; the activation of p38 enhances the transactivating function of ATF, which in turn activates the transcription of dual oxidase (DUOX). On the other hand, PLCβ-calcium signaling is responsible for the induction of DUOX enzymatic activity. Both contribute to the production of reactive oxygen species (ROS) in the gut lumen, where they control endogenous and infectious bacteria []. DAP-type PGN recognition by PGRP-LC also triggers the IMD pathway through the translocation of the nuclear factor-κB (NF-κB) family member Relish, which then induces increased transcription of antimicrobial peptides (AMPs) genes []. Besides, the IMD pathway has established a negative feedback loop to prevent overactivation. One is the members of the PGRP family gene (PGRP-LB or PGRP-SC) with amidase activity can cleave PGN and therefore blocks the activation of the IMD pathway. Another is Pirk, which interferes with the plasma membrane localization of PGRP-LC []. In some insect species, the Toll signaling pathway is activated with the Lys-type PGN recognition by PGRP-SA or PGRP-SD after microbial infection. This initiates a proteolytic cascade that ultimately cleaves pro-Spatzle into an active ligand for Toll, leading to the activation of the NF-κB-like transcription factors dorsal and then translocation into the nucleus to induce increased transcription of the AMP gene. Finally, these immune regulatory networks cooperatively help to maintain gut homeostasis.
